Regulon: yybP-ykoY regulon
Species: Bacillus clausii KSM-K16
Database: RegPrecise 3
Regulator family: RF00080
Regulog: yybP-ykoY - Bacillales
Regulator type: RNA regulatory element
Size: 2 genes in 2 operons
Method: comparative genomics reconstruction; positions are relative to the first gene's start codon

Regulated operons:
Operon yrzF
  Element: GGAAATTCCCAAAGG... at -135 (score 70.8)
  yrzF (ABC3139): Predicted Ser/Thr protein kinase
Operon ykoY
  Element: ACATTCCTTCAAAGG... at -226 (score 66.2)
  ykoY (ABC0758): Membrane protein TerC, possibly involved in tellurium resistance
